Isopentenyl diphosphate biosynthesis via DXP pathway in Yersinia enterocolitica serotype O:8 / biotype 1B (strain NCTC 13174 / 8081)

Class: Isoprenoid biosynthesis

Sub-pathway: isopentenyl diphosphate from 1-deoxy-D-xylulose 5-phosphate
Step 1 of 6: 1-deoxy-D-xylulose 5-phosphate reductoisomerase, gene dxr (YE3280), UniProt A1JP78, EC 1.1.1.267
  1-deoxy-D-xylulose 5-phosphate + NADPH + H(+) => 2-C-methyl-D-erythritol 4-phosphate + NADP(+) [RHEA:13717]
  Cofactors: Mg(2+), Mn(2+)
  Evidence for the pathway: by sequence model
Step 4 of 6: 2-C-methyl-D-erythritol 2,4-cyclodiphosphate synthase, gene ispF (YE0770), UniProt A1JJT5, EC 4.6.1.12
  4-CDP-2-C-methyl-D-erythritol 2-phosphate = 2-C-methyl-D-erythritol 2,4-cyclic diphosphate + CMP [RHEA:23864]
  Cofactors: a divalent metal cation
  Function: Involved in the biosynthesis of isopentenyl diphosphate (IPP) and dimethylallyl diphosphate (DMAPP), two major building blocks of isoprenoid compounds. Catalyzes the conversion of 4-diphosphocytidyl-2-C-methyl-D-erythritol 2-phosphate (CDP-ME2P) to 2-C-methyl-D-erythritol 2,4-cyclodiphosphate (ME-CPP) with a corresponding release of cytidine 5-monophosphate (CMP).
  Evidence for the pathway: by sequence model
Step 5 of 6: 4-hydroxy-3-methylbut-2-en-1-yl diphosphate synthase (flavodoxin), gene ispG (YE1073), UniProt A1JKS2, EC 1.17.7.3
  (2E)-4-hydroxy-3-methylbut-2-enyl diphosphate + oxidized [flavodoxin] + H2O + 2 H(+) = 2-C-methyl-D-erythritol 2,4-cyclic diphosphate + reduced [flavodoxin] [RHEA:43604]
  Cofactors: [4Fe-4S] cluster
  Function: Converts 2C-methyl-D-erythritol 2,4-cyclodiphosphate (ME-2,4cPP) into 1-hydroxy-2-methyl-2-(E)-butenyl 4-diphosphate.
  Evidence for the pathway: by sequence model
Step 6 of 6: 4-hydroxy-3-methylbut-2-enyl diphosphate reductase, gene ispH (YE0619), UniProt A1JJE4, EC 1.17.7.4
  isopentenyl diphosphate + 2 oxidized [2Fe-2S]-[ferredoxin] + H2O = (2E)-4-hydroxy-3-methylbut-2-enyl diphosphate + 2 reduced [2Fe-2S]-[ferredoxin] + 2 H(+) [RHEA:24488]
  dimethylallyl diphosphate + 2 oxidized [2Fe-2S]-[ferredoxin] + H2O = (2E)-4-hydroxy-3-methylbut-2-enyl diphosphate + 2 reduced [2Fe-2S]-[ferredoxin] + 2 H(+) [RHEA:24825]
  Cofactors: [4Fe-4S] cluster
  Evidence for the pathway: by sequence model
